Metabolic map of isobutanol biosynthesis by S
Eliminating the isoleucine biosynthetic pathway to reduce competitive carbon outflow during isobutanol production by Saccharomyces cerevisiae. Kengo Ida, et al. Microb Cell Fact. 2015;14:62. PMC4417518, F1

Metabolic map of isobutanol biosynthesis by S. cerevisiae. The genes deleted to prevent competitive pathways are indicated by white letters on orange backgrounds (ALD6, ECM31 and ILV1). The overexpressed genes are indicated by white letters on blue backgrounds (kivd, ADH6, ILV2, PYC2, MDH2, MAE1 and sMAE1).

Candidate Homo sapiens genes, from OCR of the figure and alias matching: MDH2, ADH6
